adaA regulon
Bacillus subtilis subsp. subtilis str. 168, Abasy Atlas

Regulator gene: BSU01810, methylphosphotriester-DNA alkyltransferase and transcriptional regulator (AraC/XylS family)

Activated targets (3):
- adaA (BSU01810), bifunctional transcriptional activator/DNA repair enzyme AdaA: weak evidence
- adaB (BSU01820), methylated-dna--protein-cysteine methyltransferase: weak evidence
- alkA (BSU01800), DNA-3-methyladenine glycosylase: weak evidence
